9-{[(2E)-4-[(2S,4R,5R)-4,5-dihydroxy-5-[(2E,4R,5S)-5-hydroxy-4-methylhex-2-en-1-yl]-3-oxooxan-2-yl]-3-methylbut-2-enoyl]oxy}nonanoate (cpd32470) in ModelSEED biochemistry

formula C26H41O9, charge -1, mass 497.604; SMILES C/C(=C\C(=O)OCCCCCCCCC(=O)[O-])C[C@@H]1OC[C@](O)(C/C=C/[C@@H](C)[C@H](C)O)[C@@H](O)C1=O; InChIKey GORQBTCDLGULNV-YOESYUKXSA-M

Synonyms: deoxymupirocin P

MetaCyc CPD-21470

Formed in:
- H2O + Deoxy-MupU-Product <=> H+ + ACP + 9-{[(2E)-4-[(2S,4R,5R)-4,5-dihydroxy-5-[(2E,4R,5S)-5-hydroxy-4-methylhex-2-en-1-yl]-3-oxooxan-2-yl]-3-methylbut-2-enoyl]oxy}nonanoate (rxn43430)
Consumed in:
- 9-{[(2E)-4-[(2S,4R,5R)-4,5-dihydroxy-5-[(2E,4R,5S)-5-hydroxy-4-methylhex-2-en-1-yl]-3-oxooxan-2-yl]-3-methylbut-2-enoyl]oxy}nonanoate => H2O + deoxymupirocin C (rxn48012)